A biochemical reaction

Equation:
Phenylacetic acid <=> Toluene + CO2

Compounds:
  CO2 (C00011, CO2)
  Toluene (C01455, C7H8)
  Phenylacetic acid (C07086, C8H8O2)

The reaction described above: phenylacetate carboxy-lyase
KEGG reaction R12504

Enzymes:
  phenylacetate decarboxylase (EC 4.1.1.119)
